gamma-L-glutamyl-butirosin B gamma-L-glutamyl cyclotransferase
KEGG ortholog K13564
Symbol: btrG
EC: 4.3.2.6

[Reactions catalysed]
* gamma-L-Glutamyl-butirosin B <=> Butirosin B + 5-Oxoproline (R08910)

[Pathways]
* Neomycin, kanamycin and gentamicin biosynthesis (map00524)
* Biosynthesis of secondary metabolites (map01110)

[Functional classification]
* Enzymes > 4. Lyases > 4.3  Carbon-nitrogen lyases > 4.3.2  Amidine-lyases > 4.3.2.6  gamma-L-glutamyl-butirosin B gamma-glutamyl cyclotransferase

[References]
* Kudo F et al. Extended sequence and functional analysis of the butirosin biosynthetic gene cluster in Bacillus circulans SANK 72073. J Antibiot (Tokyo) 58:373-9 (2005) doi:10.1038/ja.2005.47
* Kudo F and Eguchi T. Biosynthetic enzymes for the aminoglycosides butirosin and neomycin. Methods Enzymol 459:493-519 (2009) doi:10.1016/S0076-6879(09)04620-5
* Llewellyn NM et al. Biosynthesis of butirosin: transfer and deprotection of the unique amino acid side chain. Chem Biol 14:379-86 (2007) doi:10.1016/j.chembiol.2007.02.005
